Candidate Homo sapiens genes, from OCR of the figure and alias matching: INS, INSR, TNF, MTOR, MAFA

Caption: Type 2 diabetes pathway is coloured with red nodes as SN0224203 potential target proteins and white nodes are relevant potential targets in the pathway
Paper: Computational Analysis of Balanites aegyptiaca Phytochemicals as Inhibitors of Human Pancreatic α‐Amylase. Surendra Kumar Gautam, et al. Chem Biodivers. 2026 Feb 12;23(2). PMC12895220, F14
Pathway figure: Computational Analysis of Balanites aegyptiaca Phytochemicals as Inhibitors of Human Pancreatic A‐Amylase
